Curated chemical-gene interactions, Comparative Toxicogenomics Database
Organism: Homo sapiens

The compound results in decreased activity of protein:
- ACHE (PMID 4859365)

Interactions in context:
- [the compound co-treated with Dichlorvos] results in decreased activity of ACHE protein (PMID 4859365)

Compound: crotoxyphos (MeSH C000518)
